Caption: Structures from the menaquinone biosynthetic pathway determined by CSGID as of May 2009. Adapted from [].
Paper: Structural Genomics and Drug Discovery for Infectious Diseases. W. F. Anderson. Infect Disord Drug Targets. ;9(5):507-517. PMC2789569, F3
Pathway figure: Structures from the menaquinone biosynthetic pathway determined by CSGID as of May 2009
